Glycerophospholipid metabolism in Pseudomonas fluorescens (strain SBW25)

Class: Membrane lipid metabolism

Member: Glycerol-3-phosphate dehydrogenase [NAD(P)+], gene gpsA (PFLU_1840), UniProt C3K747, EC 1.1.1.94
  dihydroxyacetone phosphate + NADH + H(+) => sn-glycerol 3-phosphate + NAD(+) [RHEA:11092]
  dihydroxyacetone phosphate + NADPH + H(+) => sn-glycerol 3-phosphate + NADP(+) [RHEA:11096]
  Location: Cytoplasm
  Function: Catalyzes the reduction of the glycolytic intermediate dihydroxyacetone phosphate (DHAP) to sn-glycerol 3-phosphate (G3P), the key precursor for phospholipid synthesis.
  Evidence for the pathway: by sequence model
